superpathway of pyrimidine ribonucleosides salvage

Organism: Arabidopsis thaliana
Source: AraCyc 15.0

Identifier: PWY-7196
Pathway class: Pyrimidine Nucleotide Salvage
Sub-pathways: UTP and CTP de novo biosynthesis; pyrimidine nucleobases salvage I; pyrimidine ribonucleosides salvage I
Linked pathways: cytidine -> transport
Evidence: experimental
References: PMID 10501935, 12111094

Summary:
General Background

The essential ribonucleoside triphosphates (UTP and CTP) can be synthesized either de novo (see superpathway of pyrimidine ribonucleotides de novo biosynthesis) or by utilizing free pyrimidine bases (uracil and cytosine) or their nucleosides (uridine and cytidine) by importing them from the environment. Both free bases and nucleosides can be imported into the cell by specialized transporters [PMID 8982282, 22616996, 22857534]. On the other hand, nucleotides (which are phosphorylated) can not be imported due to their negative charge, and thus can not be salvaged from the environment.

Salvage is very important for many types of organisms and cells. Studies with the plant Arabidopsis thaliana showed that uracil salvage is necessary for early development [PMID 19563437] and that uridine salvage plays a crucial role in photoassimilate allocation and partioning [PMID 21828290]. The inability to salvage uracil caused a light-dependent dramatic pale-green to albino phenotype, dwarfism and the inability to produce viable progeny in loss-of-function mutants [PMID 19563437]. In mammals it is generally accepted that only the liver and kidney maintain de novo pyrimidine and purine synthesis, and supply other tissues and organs, including the brain, with pyrimidine nucleosides (mainly uridine) and purine nucleosides and bases for nucleotide synthesis [PMID 11782482, 15772079, 16769123]. 

Any of the pyrimidine bases and pyrimidine nucleosides can in theory serve as a total source of pyrimidine for ribonucleoside triphosphates biosynthesis (and subsequently for deoxyribonucleoside triphosphates synthesis). It is well documented that yeast prefer to salvage nucleobases, while animals prefer the salvage of nucleosides.

About This Pathway

This superpathway combines multiple routes in which some organisms (including bacteria, yeast and plants) can salvage the pyrimidine ribonucleosides cytidine and uridine and convert them to the ribonucleotide UMP, which can serve as a precursor for the synthesis of all other pyrimidine nucleotides.

Since most of the salvage enzymes have higher activity with uridine, most of the available cytidine is coverted to uridine by cytidine deaminase, EC 3.5.4.5, cytidine deaminase.

Uridine is then converted to UMP in one of two routes. In the first route, this transformation is achieved in a single step by the enzyme uridine kinase (EC 2.7.1.48). In most organisms this enzyme is also active with cytidine, and thus can form CMP as well (although this has not been shown yet for the plant enzymes).

In the second route, uridine is first hydrolyzed to the nucleobase uracil by uridine nucleosidase (EC 3.2.2.3), and the nucleobase is phosphoribosylated to UMP by the enzyme uracil phosphoribosyltransferase (EC 2.4.2.9).

Mammals have not been included in this superpathway, since they do not have the enzyme uridine nucleosidase and thus can not convert uridine to uracil. They do utilize a nucleoside kinase-based pathway (see pyrimidine nucleobases salvage I).

Steps:
[pyrimidine nucleobases salvage I]
1. 5-phospho-α-D-ribose 1-diphosphate + uracil => diphosphate + UMP (EC 2.4.2.9; URACIL-PRIBOSYLTRANS-RXN)
   enzyme: uracil phosphoribosyltransferase, encoded by AT1G55810.4, AT3G27190.1, AT3G27440.1, AT4G26510.1; evidence: computational
   enzyme: uridine kinase/uracil phosphoribosyltransferase, encoded by AT5G40870.1; evidence: experimental, PMID 17143579
   enzyme: uracil phosphoribosyltransferase, encoded by AT3G53900.2; located in plastid; evidence: computational, experimental, PMID 19563437
[pyrimidine ribonucleosides salvage I]
2. H+ + H2O + cytidine => uridine + ammonium (EC 3.5.4.5; CYTIDEAM2-RXN)
   enzyme: cytidine deaminase, encoded by AT4G29630.1, AT4G29570.1, AT4G29650.1, AT4G29640.1, AT4G29580.2, AT4G29600.1, AT4G29610.1, AT4G29620.1; evidence: computational
   enzyme: cytidine deaminase, encoded by AT2G19570.1; inhibited by ammonium (competitive), uridine (competitive), o-phenanthroline; Km cytidine 250 µM; evidence: experimental, PMID 10469156
   enzyme: cytidine deaminase, encoded by AT2G19570.1; evidence: experimental, PMID 10024464
3. uridine + ATP => H+ + UMP + ADP (EC 2.7.1.48; URIDINEKIN-RXN)
   enzyme: uridine kinase, encoded by AT1G03030.1, AT4G26510.1, AT5G40870.1, AT3G27440.1, AT1G55810.4, AT2G01460.1, AT1G73980.1, AT1G26190.1, AT3G27190.1; evidence: computational
   enzyme: uridine kinase, encoded by AT5G40870.1; evidence: experimental, PMID 17143579
4. cytidine + ATP => CMP + ADP + H+ (EC 2.7.1.213; CYTIKIN-RXN)
   no enzyme is linked to this step in the database
[UTP and CTP de novo biosynthesis]
5. ATP + UMP => ADP + UDP (EC 2.7.4.22, 2.7.4.14; RXN-12002)
   enzyme: UMP kinase, encoded by AT3G10030.1, AT3G60961.1, AT3G60180.1, AT3G18680.2, AT4G25280.1; evidence: computational
   enzyme: UMP kinase, encoded by AT5G26667.1; inhibited by 5',5'''-diadenosine pentaphosphate (competitive); Km ATP 29.3 µM, UMP 152.9 µM; evidence: experimental, PMID 9576794, 9784243
6. UDP + ATP => UTP + ADP (EC 2.7.4.6; UDPKIN-RXN)
   enzyme: nucleoside-diphosphate kinase, encoded by AT4G09320.1; evidence: computational
   enzyme: nucleoside-diphosphate kinase, encoded by AT5G63310.1; evidence: experimental, PMID 15465053, 15561724, 12506203, 15927941
7. ATP + UTP + L-glutamine + H2O => 2 H+ + ADP + phosphate + CTP + L-glutamate (EC 6.3.4.2; CTPSYN-RXN)
   enzyme: CTP synthase, encoded by AT2G34890.1, AT4G20320.1, AT1G30820.1, AT3G12670.1, AT4G02120.2; evidence: computational

Genes (36): UKL3, UKL2, UKL5, UKL4, UK/UPRT1, UPP, AT4G29630, AT4G29570, AT4G29650, AT4G29640, CDA1, AT4G29580, AT4G29600, AT4G29610, AT4G29620, AT1G03030, AT2G01460, AT1G73980, AT1G26190, AT3G10030, AT3G60961, AT3G60180, PYR6, AT3G18680, AT4G25280, NDPK1, NDPK2, AT2G34890, AT4G20320, AT1G30820, emb2742, AT4G02120, AT4G23900, AT1G17410, AT4G23895, NDPK3
